pyrethrin I biosynthesis

Organisms with evidence: Tanacetum cinerariifolium
Source: PlantCyc 17.0

Identifier: PWY-6926
Pathway class: Insecticide Biosynthesis
Linked pathways: (9S,13S,15Z)-12-oxophyto-10,15-dienoate -> jasmonic acid biosynthesis
Expected taxonomic range: Chrysanthemum
References: PMID 15964038, 11287653, 13882441

Summary:
Pyrethrins are natural insecticides extracted from the seed cases of Chrysanthemum cinerariaefolium. They are less stable and have lower toxicity but are environmentally friendly comparing to commercially synthetic pyrethroids which on the other hand are more stable and have higher toxicity. However, commercial pyrethroids are also toxic to fish and other non-target organisms and thus post environmental safety concerns. Pyrethrin I is an ester with a chrysanthemoyl (an acid bearing a cyclopropane ring) moiety and a pyrethrolone (alcohol) moiety. The chrysanthemoyl moiety is formed by condensation of two molecules of dimethylallyl diphosphate (DMAPP) [PMID 11287653]. DMAPP can come from either the mevalonate-dependent or mevalonate-independent pathway. In seedlings, radio tracer evidence supports a non-mevalonate origin [PMID 15964038], whereas in flowers, DAMPP is likely to come from mevalonate [PMID 13882441]. The pyrethrolone moiety is most likely formed from linolenate via the oxylipin pathway which also give rise to the plant hormone jasmonic acid [PMID 15964038].

Reaction steps:
1. prenyl pyrophosphate => pyrophosphate + (R,R)-chrysanthemyl pyrophosphate (EC 2.5.1.67; 2.5.1.67-RXN)
   enzyme: chrysanthemyl diphosphate synthase [Tanacetum cinerariifolium], encoded by CPPase
2. (R,R)-chrysanthemyl pyrophosphate + H2O => (R,R)-chrysanthemol + pyrophosphate (RXN-20921)
   no enzyme is linked to this step in the database
3. (R,R)-chrysanthemol + NAD+ => (R,R)-chrysanthemal + NADH + H+ (EC 1.1.1; RXN-20922)
   no enzyme is linked to this step in the database
4. (R,R)-chrysanthemal + NAD(P)+ + H2O => (R,R)-chrysanthemate + NAD(P)H + H+ (EC 1.2.1; RXN-20923)
   no enzyme is linked to this step in the database
5. (R,R)-chrysanthemate + coenzyme A + ATP => (R,R)-chrysanthemoyl CoA + AMP + pyrophosphate (EC 6.2.1; RXN-12676)
   no enzyme is linked to this step in the database
6. (9S,13S,15Z)-12-oxophyto-10,15-dienoate => (S)-pyrethrolone (RXN-12677)
   no enzyme is linked to this step in the database
7. (S)-pyrethrolone + (R,R)-chrysanthemoyl CoA => pyrethrin I + coenzyme A (RXN-12678)
   no enzyme is linked to this step in the database

Genes (1): CPPase
